Text mining of the figure suggests these Homo sapiens genes: STAT2, TLR7, MAVS, STAT1, IRF7, IRF9, LZTR1, CD4, IL4

Caption: The many functions of Ns1 and Ns2. (A) Ns2 and Ns1-Ns2 complex home to the mitochondria where the majority of these proteins reside. The Ns formed degradosome also traffics to the mitochondria while Ns1 homes to the nucleus. (B) Ns1 inhibits viral replication. (C) Ns1, Ns2, and degradosome interactions with the RIG-I and TLR pathway showing which proteins and at what steps they inhibit IFN induction and signaling. (D) Ns1 and Ns2 upregulate anti-apoptotic proteins and prevent apoptosis. (E) Ns1 suppresses Trm and Th17 differentiation while promoting Th2 cell differentiation and the percentage of T cells expressing Il-4. Both Ns1 and Ns2 inhibit DC maturation.
Paper: Respiratory Syncytial Virus's Non-structural Proteins: Masters of Interference. Elena Margaret Thornhill, et al. Front Cell Infect Microbiol. 2020;10:225. PMC7248305, Figure 2
Pathway figure: Many functions of Ns1 and Ns2
